Regulated operon: yqxIJ
Species: Bacillus subtilis 168
Database: DBTBS 4.1

Genes
Genes Synonyms Direction Genome position Function COG ID
yqxI yqdE - 2663929..2664408

 
yqxJ yqdF - 2663551..2663913

 

Operon evidence: Genome analysis
Reference:

Promoters

Binding factor Regulation Location Absolute position Binding seq.(cis-element) Experimental evidence
Spo0A Positive ND ND ND Molle V, et al. (2003): GS CH

Terminator

Terminator sequence Absolute position Position from stop codon Free energy [kcal/mol] Downstream of
TTTAATTAAAGATAAGGACCAGCCACATAATAAGCTGGTCTTTCTTTATTTTCCC
                >>>>>>>          <<<<<<<
2663520..2663543
8..31
-12.5
yqxJ
